Caption: Protein quality control in neurons and other mechanically strained tissue cells. Upon the misfolding or unfolding of a protein, molecular chaperones bind to these non-native proteins and facilitate the process of refolding. However, if refolding is unsuccessful, the HSC70 chaperone is responsible for routing the misfolded protein to one of two pathways for degradation. The binding of BAG1, a nucleotide exchange factor from the Bcl2-associated athanogene family to the HSC70 CHIP complex allows for the inhibition of HSC70’s chaperone activity and the polyubiquitination of the client by CHIP. This interaction directs the misfolding protein to UPS, in which a proteasome breaks down the client. Conversely, the binding of BAG3 and HSPB8 to the complex reroutes the substrate to CASA. In this pathway, 14-3-3 protein and dynein are responsible for facilitating the transportation of the CASA complex along microtubules to MTOC, site of autophagosome formation. Here, autophagy receptor p62/SQSTM1 attaches to the polyubiquitin chain of the misfolded protein and directs the client to the autophagosome through its interaction with the LC3 receptor. The misfolded protein is degraded once a lysosome fuses with the autophagosome, forming an autolysosome (reproduced from the open source, from Cristofani et al., 2019, mod.) .
Paper: The role of BAG3 in dilated cardiomyopathy and its association with Charcot-Marie-Tooth disease type 2. Nitya Yerabandi, et al. Acta Myol. 2022 Jun;41(2):59-75. PMC9237749, F7
Pathway figure: BAG3 in dilated cardiomyopathy and its association with Charcot-Marie-Tooth disease type 2
